Regulator: PHOX2A (paired like homeobox 2A)
Species: Homo sapiens
Database: CollecTRI2
Regulator class: DNA-binding transcription factor
Content: signed links from curated resources and from text mining of abstracts (ExTRI2); counts in brackets are statements of an increase or a decrease

Activated targets (16):
- ALK (ALK receptor tyrosine kinase): ExTRI2; PMID 20957039
- CDKN1B (cyclin dependent kinase inhibitor 1B): ExTRI2, GEREDB (8 up, 1 down); PMID 19564421, 16982676
- DBH (dopamine beta-hydroxylase): ExTRI2, TRRUST, TFactS, GOA, NTNU Curated (39 up, 1 down); PMID 16280598, 11034547, 20100814, 9763470, 9435281, 10644760, 11943777, 9798905 and 17 more
- DCTN6 (dynactin subunit 6): ExTRI2 (7 up, 0 down); PMID 19564421, 16982676
- HAND1 (heart and neural crest derivatives expressed 1): ExTRI2; PMID 22323723
- HAND2 (heart and neural crest derivatives expressed 2): ExTRI2; PMID 16280598
- ISL1 (ISL LIM homeobox 1): ExTRI2; PMID 26447474
- NCAM1 (neural cell adhesion molecule 1): ExTRI2, Pavlidis2021 (2 up, 0 down); PMID 7910552, 7916260
- NRXN1 (neurexin 1): ExTRI2; PMID 11578868
- PHOX2B (paired like homeobox 2B): ExTRI2; PMID 26902400, 9374403, 16280598
- RET (ret proto-oncogene): Pavlidis2021; PMID 16127999
- SLC6A2 (solute carrier family 6 member 2): ExTRI2, TFactS, GOA (2 up, 0 down); PMID 20100814, 10037744
- SYT1 (synaptotagmin 1): ExTRI2; PMID 11578868
- TH (tyrosine hydroxylase): ExTRI2 (3 up, 0 down); PMID 10230790, 8613746, 8661014, 9341190, 9798905, 15106827
- TLX2 (T cell leukemia homeobox 2): ExTRI2, TRRUST, GEREDB (4 up, 0 down); PMID 20044949, 17505528
- VEZF1 (vascular endothelial zinc finger 1): ExTRI2; PMID 8613746

Targets with no sign in the literature, given a positive sign by the database's default rules (4):
- ADCY10 (adenylate cyclase 10): ExTRI2; PMID 17344216
- PHOX2A (paired like homeobox 2A): TFactS
- TCIRG1 (T cell immune regulator 1, ATPase H+ transporting V0 subunit a3): ExTRI2; PMID 17344216
- KIF21A (kinesin family member 21A): ExTRI2; PMID 15223798
